FBXL16
Organism: Homo sapiens
Identifier: Q8N461
Protein name: F-box/LRR-repeat protein 16

Regulation collected from pathway and interaction resources:
CREB1 (Cyclic AMP-responsive element-binding protein 1) activates FBXL16 [SPIKE; PMID 20864035]

Intercellular roles and location: intracellular